MNXR168408: reaction in the MetaNetX namespace

Reaction: 1-hexadecanoyl-sn-glycero-3-phosphocholine + 1,2-di-(9Z-octadecenoyl)-sn-glycero-3-phosphocholine = 1-hexadecanoyl-2-(9Z-octadecenoyl)-sn-glycero-3-phosphocholine + 1-(9Z-octadecenoyl)-sn-glycero-3-phosphocholine
Mass and charge balanced.
Compounds:
- 1-hexadecanoyl-sn-glycero-3-phosphocholine (MNXM1107742; chebi:72998), C24H50NO7P, charge 0, SMILES CCCCCCCCCCCCCCCC(=O)OC[C@@H](O)COP(=O)([O-])OCC[N+](C)(C)C
- 1,2-di-(9Z-octadecenoyl)-sn-glycero-3-phosphocholine (MNXM1364449; chebi:74669), C44H84NO8P, charge 0, SMILES CCCCCCCC/C=C\CCCCCCCC(=O)OC[C@H](COP(=O)([O-])OCC[N+](C)(C)C)OC(=O)CCCCCCC/C=C\CCCCCCCC
- 1-hexadecanoyl-2-(9Z-octadecenoyl)-sn-glycero-3-phosphocholine (MNXM1108429; chebi:73001), C42H82NO8P, charge 0, SMILES CCCCCCCC/C=C\CCCCCCCC(=O)O[C@H](COC(=O)CCCCCCCCCCCCCCC)COP(=O)([O-])OCC[N+](C)(C)C
- 1-(9Z-octadecenoyl)-sn-glycero-3-phosphocholine (MNXM728252; chebi:28610), C26H52NO7P, charge 0, SMILES CCCCCCCC/C=C\CCCCCCCC(=O)OC[C@@H](O)COP(=O)([O-])OCC[N+](C)(C)C

The same reaction in each source database:
- Rhea 43816: 1,2-di-(9Z-octadecenoyl)-sn-glycero-3-phosphocholine + 1-hexadecanoyl-sn-glycero-3-phosphocholine = 1-hexadecanoyl-2-(9Z-octadecenoyl)-sn-glycero-3-phosphocholine + 1-(9Z-octadecenoyl)-sn-glycero-3-phosphocholine
